MNXR205886: reaction in the MetaNetX namespace

Reaction: Phosphatidylcholine + cholesterol = cholesterol ester + 1-tetradecanoyl-sn-glycero-3-phosphocholine
Not balanced or not checked.

The same reaction in each source database:
- VMH LCAT10e: cholesterol + Phosphatidylcholine => cholesterol ester + 1-Myristoylglycerophosphocholine
